Text mining of the figure suggests these Homo sapiens genes: SEA, MST1R, SLC25A1, EIF2B5, ACOT12, SUCO

Caption: Temporally varying δ13Csource from rice paddies and possible influencing factorsField measurements of CH4 mole fraction and δ13Cobs were conducted at 0.5 m, 1.5 m, and 3.0 m, with CH4 and CO2 flux measurements at an eddy flux tower at 3.0 m. The δ13Csource for CH4 emitted from rice paddies was supposed to be temporally varying, which was influenced by CH4 production, oxidation, and three different transmission pathways that transported CH4 from the soil to the atmosphere
Paper: Temporal variations of δ13C-CH4 in rice paddies dominated by the plant-mediated pathway. Ji Li, et al. iScience. 2025 Jul 18;28(7). PMC12266575, F1
Pathway figure: Temporally varying D13Csource from rice paddies and possible influencing factorsField measurements of CH4 mole fraction and D13Cobs were conducted at 0
